MiR-195-5p has ameliorated cell death and vasospasm following SAH via the NFKB signaling pathway
Therapeutic effect of and mechanisms underlying the effect of miR-195-5p on subarachnoid hemorrhage-induced vasospasm and brain injury in rats. Tai-Hsin Tsai, et al. PeerJ. 2021;9:e11395. PMC8231314, F8

SAH: Subarachnoid hemorrhage. NF-κB: Nuclear factor kappa-light-chain-enhancer of activated B cells. IκBα: Nuclear factor of kappa light polypeptide gene enhancer in B-cells inhibitor, alpha. NF-κB RE: NF-κB response element. iNOS, Inducible nitric oxide synthase; eNOS, Endothelial nitric oxide synthase; TNF-α, Tumor Neurosis Factor-alpha.

Possible Homo sapiens genes, matched automatically to the figure's text: ACSM3, NFKBIA, NFKB1, MIR195, TNF, NOS2, ISYNA1
